1,6-anhydro-N-acetylmuramate degradation in Salmonella agona (strain SL483)

Class: Amino-sugar metabolism

Member: Anhydro-N-acetylmuramic acid kinase, gene anmK (SeAg_B1728), UniProt B5F6K1, EC 2.7.1.170
  1,6-anhydro-N-acetyl-beta-muramate + ATP + H2O = N-acetyl-D-muramate 6-phosphate + ADP + H(+) [RHEA:24952]
  Evidence for the pathway: by sequence model
Member: N-acetylmuramic acid 6-phosphate etherase, gene murQ (SeAg_B2733), UniProt B5F1F1, EC 4.2.1.126
  N-acetyl-D-muramate 6-phosphate + H2O = N-acetyl-D-glucosamine 6-phosphate + (R)-lactate [RHEA:26410]
  Function: Specifically catalyzes the cleavage of the D-lactyl ether substituent of MurNAc 6-phosphate, producing GlcNAc 6-phosphate and D-lactate. Together with AnmK, is also required for the utilization of anhydro-N-acetylmuramic acid (anhMurNAc) either imported from the medium or derived from its own cell wall murein, and thus plays a role in cell wall recycling.
  Evidence for the pathway: by sequence model
